BioModels MODEL1204280035: Sarma2012 - Interaction topologies of MAPK cascade (M3_K2_QSS_USEQ)

Publication: PMID 22748295

Sarma2012 - Interaction topologies of MAPK cascade (M3_K2_QSS_USEQ)
The paper presents the various interaction topologies between the kinases and phosphatases of MAPK cascade. They are represented as M1, M2, M3 and M4. The kinases of the cascades are MKKK, MKK and MK, and Phos1, Phos2 and Phos3 are phosphatases of the system. All three kinases in a M1 type network have specific phosphatases Phos1, Phos2 and Phos3 for the dephosphorylation process. In a M2 type system, kinases MKKK and MKK are dephosphorylated by Phos1 and MK is dephosphorylated by Phos2. The architecture of system like M3 is such that MKKK gets dephosphorylated by Phos1, whereas Phos2 dephosphorylates both MKK and MK. Finally, the MAPK cascade exhibiting more complex design of interaction such as M4 is such that MKKK and MKK are dephosphorylated by Phos1 whereas MKK and MK are dephosphorylated by Phos2. In addition, as it is plausible that the kinases can sequester their respective phosphatases by binding to them, this is considered in the design of the systems (PSEQ-sequestrated system; USEQ-Unsequestrated system). The robustness of different interaction designs of the systems is checked, considering both MichaelisMenten type kinetics (K1) and elementary mass action kinetics (K2). In the living systems, the MAPK cascade transmit both short and long duration signals where short duration signals trigger proliferation and long duration signals trigger cell differentiation. These signal variants are considered to interpret the systems behaviour. It is also tested how the robustness and signal response behaviour of K2 models are affected when K2 assumes quasi steady state (QSS). The combinations of the above variants resulted in 40 models (MODEL1204280001-40). All these 40 models are available from BioModels Database .
Models that correspond to type M4 with mass-action kinetics K2, in four condition 1) USEQ [ MODEL1204280020 - M4_K2_USEQ], 2) PSEQ [ MODEL1204280024 - M4_K2_PSEQ], 3) QSS_USEQ [ MODEL1204280036 - M4_K2_QSS_USEQ] and 4) QSS_PSEQ [ MODEL1204280040 - M4_K2_QSS_PSEQ] are available from the curated branch. The remaining 36 models can be accessed from the non-curated branch.
This model [ MODEL1204280035 - M3_K2_QSS_USEQ] correspond to type M3 with mass action kinetics K2, in QSS (quasi steady state) and USEQ (Unsequestrated ) condition. This model can accessed from the non-curated branch of BioModels Database .
This model is described in the article:
Different designs of kinase-phosphatase interactions and phosphatase sequestration shapes the robustness and signal flow in the MAPK cascade.
Sarma U, Ghosh I.
BMC Syst Biol. 2012 Jul 2;6(1):82.
Abstract:
ABSTRACT:
BACKGROUND: The three layer mitogen activated protein kinase (MAPK) signaling cascade exhibits different designs of interactions between its kinases and phosphatases. While the sequential interactions between the three kinases of the cascade are tightly preserved, the phosphatases of the cascade, such as MKP3 and PP2A, exhibit relatively diverse interactions with their substrate kinases. Additionally, the kinases of the MAPK cascade can also sequester their phosphatases. Thus, each topologically distinct interaction design of kinases and phosphatases could exhibit unique signal processing characteristics, and the presence of phosphatase sequestration may lead to further fine tuning of the propagated signal. RESULTS:
We have built four models of the MAPK cascade, each model with identical kinase-kinase interactions but unique kinases-phosphatases interactions. Our simulations unravelled that MAPK cascade's robustness to external perturbations is a function of nature of interaction between its kinases and phosphatases. The cascade's output robustness was enhanced when phosphatases were sequestrated by their target kinases. We uncovered a novel implicit/hidden negative feedback loop from the phosphatase MKP3 to its upstream kinase Raf-1, in a cascade resembling the B cell MAPK cascade. Notably, strength of the feedback loop was reciprocal to the strength of phosphatases' sequestration and stronger sequestration abolished the feedback loop completely. An experimental method to verify the presence of the feedback loop is also proposed. We further showed, when the models were activated by transient signal, memory (total time taken by the cascade output to reach its unstimulated level after removal of signal) of a cascade was determined by the specific designs of interaction among its kinases and phosphatases. CONCLUSIONS:
Differences in interaction designs among the kinases and phosphatases can differentially shape the robustness and signal response behaviour of the MAPK cascade and phosphatase sequestration dramatically enhances the robustness to perturbations in each of the cascade. An implicit negative feedback loop was uncovered from our analysis and we found that strength of the negative feedback loop is reciprocally related to the strength of phosphatase sequestration. Duration of output phosphorylation in response to a transient signal was also found to be determined by the individual cascade's kinase-phosphatase interaction design.

Compartments: compartment (size 1)

Species
- MKKK: symbol species_1; initial 300
- MKKK_P: symbol species_2; initial 0
- MKK: symbol species_3; initial 1200
- MKK_P: symbol species_4; initial 0
- MKK_PP: symbol species_5; initial 0
- MK: symbol species_6; initial 1200
- MK_P: symbol species_7; initial 0
- MK_PP: symbol species_8; initial 0
- P1: symbol species_9; initial 100
- P2: symbol species_10; initial 200
- Sig: symbol species_11; initial 20

Reactions
1. 1: MKKK => MKKK_P
   modifiers: Sig (raises the rate), MKKK
   rate = compartment_1 * function_1(species_1, parameter_1, species_11, k1)
   with k1 = 1
2. 2: MKKK_P => MKKK
   modifiers: P1 (raises the rate), MKKK, MKKK_P
   rate = compartment_1 * function_2(species_2, parameter_2, k2, species_9, species_1, parameter_11)
   with k2 = 0.086
3. 3: MKK => MKK_P
   modifiers: MKKK_P (raises the rate), MKK_P, MKK
   rate = compartment_1 * function_3(k3, species_2, species_3, parameter_3, species_4, parameter_4)
   with k3 = 0.01
4. 4: MKK_P => MKK_PP
   modifiers: MKKK_P (raises the rate), MKK (lowers the rate), MKK_P
   rate = compartment_1 * function_4(k4, species_2, species_4, parameter_4, species_3, parameter_3)
   with k4 = 15
5. 5: MKK_PP => MKK_P
   modifiers: MKK_P, MK_P (lowers the rate), MK_PP (lowers the rate), MKK, MK, P2 (raises the rate), MKK_PP
   rate = compartment_1 * function_5(k5, species_5, parameter_5, species_4, species_7, species_8, species_3, species_6, species_10, parameter_6, parameter_12, parameter_10, parameter_9)
   with k5 = 0.092
6. 6: MKK_P => MKK
   modifiers: MKK_PP (lowers the rate), MK_P (lowers the rate), MK_PP (lowers the rate), MKK, MK, P2 (raises the rate), MKK_P
   rate = compartment_1 * function_6(k6, species_4, parameter_6, species_5, species_7, species_8, species_3, species_6, species_10, parameter_5, parameter_12, parameter_9, parameter_10)
   with k6 = 0.086
7. 7: MK => MK_P
   modifiers: MKK_PP (raises the rate), MK_P, MK
   rate = compartment_1 * function_7(k7, species_5, species_6, parameter_7, species_7, parameter_8)
   with k7 = 0.01
8. 8: MK_P => MK_PP
   modifiers: MKK_PP (raises the rate), MK (lowers the rate), MK_P
   rate = compartment_1 * function_8(k7, species_5, species_7, parameter_8, species_6, parameter_7)
   with k7 = 15
9. 9: MK_PP => MK_P
   modifiers: MKK_PP (lowers the rate), MKK_P (lowers the rate), MK_P, MKK, MK, P2 (raises the rate), MK_PP
   rate = compartment_1 * function_9(k9, species_8, parameter_9, species_5, species_4, species_7, species_3, species_6, species_10, parameter_5, parameter_6, parameter_12, parameter_10)
   with k9 = 0.092
10. 10: MK_P => MK
   modifiers: MKK_PP (lowers the rate), MKK_P (lowers the rate), MK_PP (lowers the rate), MK, P2 (raises the rate), MK_P
   rate = compartment_1 * function_10(k10, species_7, parameter_10, species_5, species_4, species_8, species_6, species_10, species_10, parameter_5, parameter_6, parameter_12, parameter_9)
   with k10 = 0.086

Functions
- function_10(k10, MK_P, K10, MKK_PP, MKK_P, MK_PP, MKK, MK, P2, K5, K6, Kse2, K9) = k10 * P2 * MK_P / K10 / (1 + MKK_PP / K5 + MKK_P / K6 + MKK / Kse2 + MK / Kse2 + MK_P / K10 + MK_PP / K9)
- function_1(MKKK, K1, Sig, k1) = Sig * k1 * MKKK / (K1 + MKKK)
- function_2(MKKK_P, K2, k2, P1, MKKK, Kse1) = k2 * P1 * MKKK_P / K2 / (1 + MKKK_P / K2 + MKKK / Kse1)
- function_3(k3, MKKK_P, MKK, K3, MKK_P, K4) = k3 * MKKK_P * MKK / K3 / (1 + MKK / K3 + MKK_P / K4)
- function_4(k4, MKKK_P, MKK_P, K4, MKK, K3) = k4 * MKKK_P * MKK_P / K4 / (1 + MKK / K3 + MKK_P / K4)
- function_5(k5, MKK_PP, K5, MKK_P, MK_P, MK_PP, MKK, MK, P2, K6, Kse2, K10, K9) = k5 * P2 * MKK_PP / K5 / (1 + MKK_PP / K5 + MKK_P / K6 + MKK / Kse2 + MK / Kse2 + MK_P / K10 + MK_PP / K9)
- function_6(k6, MKK_P, K6, MKK_PP, MK_P, MK_PP, MKK, MK, P2, K5, Kse2, K9, K10) = k6 * P2 * MKK_P / K6 / (1 + MKK_PP / K5 + MKK_P / K6 + MKK / Kse2 + MK / Kse2 + MK_P / K9 + MK_PP / K10)
- function_7(k7, MKK_PP, MK, K7, MK_P, K8) = k7 * MKK_PP * MK / K7 / (1 + MK / K7 + MK_P / K8)
- function_9(k9, MK_PP, K9, MKK_PP, MKK_P, MK_P, MKK, MK, P2, K5, K6, Kse2, K10) = k9 * P2 * MK_PP / K9 / (1 + MKK_PP / K5 + MKK_P / K6 + MKK / Kse2 + MK / Kse2 + MK_P / K10 + MK_PP / K9)
- function_8(k7, MKK_PP, MK_P, K8, MK, K7) = k7 * MKK_PP * MK_P / K8 / (1 + MK / K7 + MK_P / K8)

Parameters
parameter_1 (K1) = 100; parameter_2 (K2) = 54.3; parameter_3 (K3) = 50.5; parameter_4 (K4) = 500; parameter_5 (K5) = 26.2; parameter_6 (K6) = 108.6; parameter_7 (K7) = 50.5; parameter_8 (K8) = 500; parameter_9 (K9) = 24.6; parameter_10 (K10) = 108.6; parameter_11 (Kse1) = 3e+51; parameter_12 (Kse2) = 3e+51

Events
- event_1: when time > 60000, set species_11 = 0